Timm23: innate immunity interactions
Curated in InnateDB. Organism: Mus musculus.

Eed physically associates with Timm23 (physical association). coimmunoprecipitation, stem cell, embryo, PMID 24457600